Organism: Roseobacter denitrificans (strain ATCC 33942 / OCh 114) (Erythrobacter sp. (strain OCh 114)) (Roseobacter denitrificans)

Sub-pathway: GMP from guanine
Step 1 of 1: Xanthine-guanine phosphoribosyltransferase, gene gpt (RD1_3201), UniProt Q163Y8, EC 2.4.2.-, 2.4.2.22
  guanine + 5-phospho-alpha-D-ribose 1-diphosphate => GMP + diphosphate [RHEA:25424]
  xanthine + 5-phospho-alpha-D-ribose 1-diphosphate => XMP + diphosphate [RHEA:10800]
  hypoxanthine + 5-phospho-alpha-D-ribose 1-diphosphate => IMP + diphosphate [RHEA:17973]
  Cofactors: Mg(2+)
  Location: Cell inner membrane; Peripheral membrane protein
  Function: Purine salvage pathway enzyme that catalyzes the transfer of the ribosyl-5-phosphate group from 5-phospho-alpha-D-ribose 1-diphosphate (PRPP) to the N9 position of the 6-oxopurines guanine and xanthine to form the corresponding ribonucleotides GMP (guanosine 5'-monophosphate) and XMP (xanthosine 5'-monophosphate), with the release of PPi. To a lesser extent, also acts on hypoxanthine.
  Evidence for the pathway: by sequence model

Pathway: GMP biosynthesis via salvage pathway (purine metabolism) in Roseobacter denitrificans (strain ATCC 33942 / OCh 114) (Erythrobacter sp. (strain OCh 114)) (Roseobacter denitrificans).
